unm_swuv43a (ZFIN:ZDB-GENE-150729-36)
GO-CAM causal activity model. Organism: Danio rerio.

Annotated activities:
- ZDB-GENE-150729-36 acts causally upstream of or within liver development [PMID 25824031]
- ZDB-GENE-150729-36 acts causally upstream of or within digestive tract development [PMID 25824031]